# SoxR regulon

Organism: Pseudoalteromonas tunicata D2
Source: RegPrecise 3
Regulator type: Transcription factor
Regulation mode: activator (repressor)
Size: 1 genes in 1 operons
Method: comparative genomics reconstruction; positions are relative to the first gene's start codon

Regulated operons:
- nhoA. Site: ACCTCAAGTTATCTTGAGGT at -186 (score 6.4). Genes: nhoA (PTD2_05755): N-hydroxyarylamine O-acetyltransferase (EC 2.3.1.118).

Biological process: Superoxide stress response
Effector: Paraquat
Regulator family: MerR
Regulator locus tag: PTD2_05750
Regulog: SoxR - Alteromonadales
